Organism: Bacillus subtilis 168
Source: SubtiWiki functional category

Genes and their functions:
- efeB (BSU_38260): ferrous iron conversion
   product: heme peroxidase in elemental iron uptake
   EC: 1.11.1.-
   reaction: oxidizes ferrous iron to ferric iron for uptake by efeO-efeU [PMID 23764491]; eliminates reactive oxygen species that accumulate in the presence of ferrous iron [PMID 23764491]; peroxide detoxification under microaerobic conditions [PMID 23764491]
   cofactors: protoheme IX [PMID 23764491]
   effectors: activity is increased in the presence of efeO due to the displacement of ferric iron [PMID 23764491]
   localization: extracellular, secreted by the tatAY-tatCY complex [PMID 15554971]; tatAY-tatCY-dependent export of efeB requires a functional wprA [PMID 23180473]; forms a membrane-bound complex with efeU and efeO for iron uptake [PMID 23180473, 23764491]; attached to the membrane via efeU [PMID 23764491]
- efeO (BSU_38270): elemental iron uptake
   product: elemental iron uptake system (binding protein)
   reaction: binds ferric iron (Fe(III)) with strong selectivity [PMID 23764491]
   localization: membrane [PMID 18763711]; extracytosolic lipoprotein [PMID 23764491]
- efeU (BSU_38280): elemental iron uptake
   product: elemental iron uptake system (permease)
   localization: cell membrane (according to UniProt)

The category is: Elemental iron transport system

Parent categories: Cellular processes > Homeostasis > Acquisition of iron
